# Lrp10, low-density lipoprotein receptor-related protein 10 (Mus musculus)

Lipid-related gene in the LIPID MAPS Proteome Database (LMP000091). Gene ID 65107. UniProt Q7TQH7.

Synonyms: Lrp9
Alternate names: low-density lipoprotein receptor-related protein 10; LRP-10
Map Location: 14 C2-C3 14
Function: Probable receptor, which is involved in the internalization of lipophilic molecules and/or signal transduction. May be involved in the uptake of lipoprotein APOE in liver. {ECO:0000269 PubMed:11123907}.
Similarity: Belongs to the LDLR family. {ECO:0000305}.
Similarity: Contains 2 CUB domains. {ECO:0000255 PROSITE- ProRule:PRU00059}.
Similarity: Contains 4 LDL-receptor class A domains. {ECO:0000255 PROSITE-ProRule:PRU00124}.
Subcellular Location: Membrane {ECO:0000305}; Single-pass type I membrane protein {ECO:0000305}. Membrane, coated pit {ECO:0000250}.
Tissue Specificity: Highly expressed in heart, lung, liver and liver. Expressed at low level in brain and spleen. Weakly or not expressed in testis and skeletal muscle. In liver, it is expressed in hepatocytes and at higher level in sinusoidal lining. In the kidney, it is expressed in peritubular capillaries. In brain, it is expressed in the epithelium of the choroid plexus ependymal cells of the third ventricle pia matter, and to lesser extent in hippocampal fields CA2 and CA3. {ECO:0000269 PubMed:11123907}.
GO process: endocytosis (IEA)
GO component: coated pit (IEA); integral component of membrane (IEA)
Domains: CUB domain; Low-density lipoprotein (LDL) receptor class A repeat; Low-density lipoprotein (LDL) receptor class A, conserved site